Mur regulon
Bartonella quintana str. Toulouse, RegPrecise 3

Biological process: Manganese homeostasis
Effector: Iron ion, (Fe2+)
Regulator family: FUR
Regulator locus tag: BQ01860
Regulog: Mur - Rhizobiales
Regulator type: Transcription factor
Regulation mode: repressor
Size: 4 genes in 1 operons
Method: comparative genomics reconstruction; positions are relative to the first gene's start codon

Regulated operons:
Operon sitA-sitB-sitC-sitD
  Site: AATGCAAATCATTGGCAAT at -33 (score 5.9)
  sitA (BQ00790): Manganese ABC transporter, periplasmic-binding protein SitA
  sitB (BQ00800): Manganese ABC transporter, ATP-binding protein SitB
  sitC (BQ00810): Manganese ABC transporter, inner membrane permease protein SitC
  sitD (BQ00820): Manganese ABC transporter, inner membrane permease protein SitD
